Pathway figure: Cytosolic DNA sensing by the cGAS–STING signaling pathway
Paper: cGAS–STING signaling pathway as a therapeutic target in human diseases. Yang Xiao, et al. Chin Med J (Engl). 2025 Nov 21;138(24). PMC12721782, F2
Possible Homo sapiens genes, matched automatically to the figure's text: EIF2A, CGAS, IRF3, IRF7, SCAP, TBK1, NLRC4, CBL

Caption: Cytosolic DNA sensing by the cGAS–STING signaling pathway. cGAS is a critical cytosolic DNA sensor that elicits a robust innate immune response by producing cGAMP, which binds to and activates STING in response to DNA from pathogens or hosts. Activated STING leaves the endoplasmic reticulum membrane and enters the Golgi apparatus via the ERGIC, leading to the production of IFN-Is by activating the TBK1-IRF3 signaling pathway. STING can activate NF-κB-dependent proinflammatory cytokine expression. STING can also promote cellular senescence and fibrosis through PERK-eIF2α signaling. ATP: Adenosine triphosphate; CBL: Cbl proto-oncogene; CBP: CREB-binding protein; cGAS: Cyclic GMP-AMP synthase; cGAMP: Cyclic GMP-AMP; COP II: Coatomer protein complex II; dsDNA: Double-stranded DNA; ER: Endoplasmic reticulum; ERGIC: ER-Golgi intermediate compartment; eIF2α: Eukaryotic initiation factor 2α; GTP: Guanosine triphosphate; IFN-Is: Type I interferons; IκBα: Inhibitor of NF-κB α; IKKs: IκB kinases; IRF: Interferon regulatory factor; ISGs: Interferon-stimulated genes; NF-κB: Nuclear factor kappa B; NLRC4: NOD-like receptor family CARD domain containing 4; PERK: PKR-like endoplasmic reticulum kinase; SCAP: Sterol regulatory element-binding protein cleavage-activating protein; STING: Stimulator of interferon genes; TBK1: Tank binding kinase 1. Created with PowerPoint
